Sulfobromophthalein
Callinectes sapidus, Comparative Toxicogenomics Database, MeSH D013448

Interactions in context:
- GSTP1 protein affects the metabolism of Sulfobromophthalein (PMID 3592675)
- GSTP2 protein affects the metabolism of Sulfobromophthalein (PMID 3592675)
